CDP-diacylglycerol--inositol 3-phosphatidyltransferase (gene PIS, UniProt Q8SX37, HMDBP12719); also called CDIPT, Phosphatidylinositol synthase

Organism: Drosophila melanogaster
EC: 2.7.8.11
Specific function: Catalyzes the biosynthesis of phosphatidylinositol (PtdIns) as well as PtdIns:inositol exchange reaction (PubMed:17151285, PubMed:24828534, PubMed:24603715). May thus act to reduce an excessive cellular PtdIns content (By similarity). The exchange activity is due to the reverse reaction of PtdIns synthase and is dependent on CMP, which is tightly bound to the enzyme (By similarity). Required for the regeneration of the signaling molecule phosphatidylinositol 4,5-bisphosphate (PtdInsP2) from phosphatidic acid (PA) and maintenance of its steady supply during signaling, thus playing an essential role during phospholipase C-mediated transduction (PubMed:17151285). This function is essential in photoreceptors for light-activated recycling of PtdInsP2 during phototransduction (PubMed:17151285). As a key enzyme of the phosphoinositide pathway, indirectly involved in the polarized secretion of basal membrane (BM) proteins in follicle epithelial (FE) cells through promoting PtdInsP2 synthesis in the apical and lateral plasma membranes of FE cells (PubMed:24828534). PtdInsP2 controls the localization of Crag and perhaps the localization and expression of strat, both of which are essential for restricting the secretion of BM proteins to the basal surface (PubMed:24828534, PubMed:28228250).
Domains: CDP-OH_P_transf (PF01066)

Reactions
CDP-diacylglycerol + myo-Inositol = Cytidine monophosphate + phosphatidyl-1D-myo-inositol (experimental data)
CDP-diacylglycerol + myo-Inositol = Cytidine monophosphate + 1-Phosphatidyl-D-myo-inositol (experimental data; R01802)

Associated metabolites
CDP-1

Pathways
Glycerophospholipid metabolism (map00564); Inositol phosphate metabolism (map00562); Phosphatidylinositol signaling system (map04070)

Gene Ontology
Biological process: basement membrane organization; phototransduction; phosphatidylinositol biosynthetic process
Cellular component: lateral plasma membrane; apical plasma membrane; Golgi apparatus; integral to membrane
Molecular function: CDP-diacylglycerol-inositol 3-phosphatidyltransferase activity; metal ion binding

References
PMID 10731132, PMID 12537572, PMID 17151285, PMID 24603715, PMID 28228250